The Nuclear Import Tax Protein (Tax) Family (TC 9.A.37)
=======================================================

Transporter Classification Database family. Class 9: Incompletely Characterized Transport Systems; subclass 9.A: Recognized transporters of unknown biochemical mechanism.

Tax is a nuclear import protein of human T-Lymphotropic Virus Type I (HTLV-1). HTLV-1 is the etiologic agent of the adult T cell leukemia-lymphoma (ATLL). The viral regulatory protein Tax plays a central role in leukemogenesis as a transcriptional transactivator of both viral and cellular gene expression, and this requires Tax activity in both the cytoplasm and the nucleus. The N-terminal 60 amino acids of Tax, and residues within the zinc finger motif in this region, are important for nuclear localization.(Tsuji et al., 2007). The transport of Tax to the nucleus required neither energy nor carrier proteins. Specific and direct binding occurs between Tax and p62, a nucleoporin with which the importin beta family of proteins interact. The entry of Tax into the nucleus involves a direct interaction with nucleoporins within the nuclear pore complex (NPC; TC #9.A.14). The nuclear export of Tax is also carrier independent. Tax itself has carrier function, and the NF-kappaB subunit p65 can be imported into the nucleus by Tax. Tax may alter the nucleocytoplasmic distribution of cellular proteins, and this could contribute to the deregulation of cellular processes observed in HTLV-1 infection.

The transport reactions catalyzed by Tax is:

Tax ± carrier protein (cytoplasm) Tax ± carrier protein (nucleoplasm)